gibberellin inactivation II (methylation)

4 reactions in ModelSEED biochemistry, ordered through shared intermediates.

1. RXN-11358.c (rxn21726): S-Adenosyl-L-methionine + Gibberellin A9 <=> S-Adenosyl-homocysteine + GA9 methyl ester. EC 2.1.1.-, 2.1.1.275
2. RXN-11359.c (rxn21727): S-Adenosyl-L-methionine + Gibberellin A4 <=> S-Adenosyl-homocysteine + GA4. EC 2.1.1.-, 2.1.1.276
3. RXN-11360.c (rxn21728): S-Adenosyl-L-methionine + Gibberellin 20 <=> S-Adenosyl-homocysteine + GA20 methyl ester. EC 2.1.1.-
4. RXN-11384.c (rxn21752): S-Adenosyl-L-methionine + Gibberellin A34 <=> S-Adenosyl-homocysteine + GA34 methyl ester. EC 2.1.1.-

Classes: Gibberellin Degradation; Gibberellin Inactivation; Plant Hormone Degradation; Inactivation; Hormone Degradation; Activation/Inactivation/Interconversion; Metabolic Clusters; Degradation/Utilization/Assimilation